# SERINE_RACEMIZATION

Organism: Arabidopsis thaliana
Source: PlantGSEA

serine racemization

Genes (10):
- AT1G11090 (alpha/beta-Hydrolases superfamily protein)
- AT1G18360 (alpha/beta-Hydrolases superfamily protein)
- AT1G73480 (alpha/beta-Hydrolases superfamily protein)
- AT1G77420 (alpha/beta-Hydrolases superfamily protein)
- AT2G39400 (alpha/beta-Hydrolases superfamily protein)
- AT2G47630 (alpha/beta-Hydrolases superfamily protein)
- AT3G50790 (esterase/lipase/thioesterase family protein)
- AT5G11650 (alpha/beta-Hydrolases superfamily protein)
- AT5G16120 (alpha/beta-Hydrolases superfamily protein)
- SR (serine racemase)

Collection: other
